YhcF regulon
Lactobacillus johnsonii NCC 533, RegPrecise 3

Biological process: Multidrug resistance; Multidrug efflux
Regulator family: GntR/Others
Regulator locus tag: LJ1302
Regulog: YhcF - Lactobacillaceae
Regulator type: Transcription factor
Size: 6 genes in 2 operons
Method: comparative genomics reconstruction; positions are relative to the first gene's start codon

Regulated operons:
Operon ytsC-ytsB
  Site: AGTGTAACAGGTACGTAATACACT at -45 (score 5.3)
  ytsC (LJ0604): Putative antimicrobial peptide ABC exporter, ATP-binding subunit
  ytsB (LJ0605): ABC-type antimicrobial peptide transport system, permease component
Operon yhcF-yhcG-yhcI-yhcI2
  Site: AGTGTAATAGATAAACCGTACACT at -42 (score 6.4)
  yhcF (LJ1302): Transcriptional regulator, GntR family
  yhcG (LJ1301): ABC-type multidrug transport system, ATPase component
  yhcI (LJ1300): ABC-type multidrug transport system, permease component
  yhcI2 (LJ1299): ABC-type multidrug transport system, permease component
